CACNB4 (Homo sapiens): relations recorded in Comparative Toxicogenomics Database
This database curates links between chemicals and genes. Its gene-to-gene pairs are inferred by rule, often only because both genes are linked to the same chemical, so the cited papers may not show a direct effect.

CACNB4 has its expression controlled by ESR2 [PMID 20404318].
CACNB4 is affected by 17beta-estradiol [PMID 14699072, 20404318]; 2,3,7,8-tetrachlorodibenzodioxine [PMID 27913140]; Aflatoxin B2 alpha [PMID 30157460]; Arsenic [PMID 25304211]; BKM120 [PMID 36139627]; CGP 52608 [PMID 28238834]; Copper [PMID 30911355]; N(alpha)-methyl-L-tryptophan [PMID 31054353]; S-(1,2-dichlorovinyl)-L-cysteine [PMID 35811015]; aflatoxin B1 [PMID 21641981, 27153756, 30157460]; all-trans-retinoic acid [PMID 33167477]; aristolochic acid A [PMID 33212167]; asbestos [PMID 22398240]; benzo[a]pyrene [PMID 27901495, 30157460]; bisphenol A [PMID 31601247]; chelator [PMID 30911355]; copper(II) sulfate [PMID 19549813]; formaldehyde [PMID 23649840]; lead(0) [PMID 28903495]; leflunomide [PMID 28988120]; lipopolysaccharide [PMID 35811015]; ozone [PMID 35430440]; paracetamol [PMID 22230336]; sotorasib [PMID 36139627]; thalidomide [PMID 32756504].
CACNB4 is affected by trametinib [PMID 36139627]; tris(2-butoxyethyl) phosphate [PMID 29024780]; urethane [PMID 28818685]; valproic acid [PMID 19101580, 25979313]; vorinostat [PMID 27188386].
CACNB4 is in a complex with RORA.